Category: Paraneoplastic Ma antigens
Organism: Homo sapiens
Source: HGNC, mainclass

Members (13):
- MOAP1, PNMA1, PNMA2, PNMA3, PNMA5, PNMA6A, PNMA6E, PNMA6F, PNMA8A, PNMA8B, PNMA8C, ZCCHC12, ZCCHC18